Transport cofactpr in Plasmodium falciparum
Subsystem of Plata2010_P_falciparum_iTH366 (BioModels MODEL1007060000), a genome-scale metabolic model of Plasmodium falciparum. It holds 1 reaction.

- 5 Amino 4 oxopentanoate [extraorganism] + H_H [extraorganism] -> 5 Amino 4 oxopentanoate [cytosol] + H_H [cytosol]. 5 Aminolevulinate transport in via proton symport, no gene assigned.